Reaction: Triglyceride (MNXM732997) [side 1] = Triglyceride (MNXM732997) [side 2]
Mass and charge balanced. Transport between compartments.
Compounds:
- Triglyceride (MNXM732997; biggM:tag_cho), C6H5O6*3, charge 0, SMILES [*]C(=O)OCC(COC([*])=O)OC([*])=O

The same reaction in each source database:
- BiGG: Triglyceride [model boundary] = Triglyceride [extracellular]
- BiGG: Triglyceride [cytosol] = Triglyceride [extracellular]

Names: Triacylglycerol (cho) exchange; Triacylglycerol transport

Source identifiers: BiGG EX_tag_cho_e, BiGG TAGt_cho
MetaNetX MNXR104713
